A KEGG ortholog group

## Functional classification
KEGG Orthology (KO) > Brite Hierarchies > Protein families: signaling and cellular processes > Glycosaminoglycan binding proteins
Glycosaminoglycan binding proteins > Hyaluronan > Extracellular matrix or blood plasma proteins

This ortholog is hyaluronan and proteoglycan link protein 2.
KEGG ortholog K06851
Symbol: HAPLN2

## Genes in model organisms
Homo sapiens (human): HAPLN2
Mus musculus (house mouse): Hapln2
Rattus norvegicus (rat): Hapln2
Danio rerio (zebrafish): hapln2

## References
Spicer AP et al. A hyaluronan binding link protein gene family whose members are physically linked adjacent to chondroitin sulfate proteoglycan core protein genes: the missing links. J Biol Chem 278:21083-91 (2003) doi:10.1074/jbc.M213100200
